Regulation of complement cascades

Organism: Gallus gallus
Source: Reactome R-GGA-2132281; GO: regulation of complement activation (GO:0030449)

Complement activity is non-specific and requires the assembly of regulatory molecules to tune the cascade of enzymatic cleavage events to protect bystander cells. In human, several membrane-associated proteins, complement receptor 1 (CR1), CR2, decay-accelerating factor(DAF or CD55), membrane cofactor protein (MCP or CD46) and plasma proteins, factor H and C4b-binding protein(C4bp) have been identified as complement regulators. Genes of these regulators, except for factor H, are clustered in a region which is named the regulator of complement activation (RCA) gene locus [Carroll MC et al 1988]. Analysis of the chicken genome revealed that chicken possesses an RCA gene locus similar to the human RCA [Oshiumi H et al 2005]. Three genes encoding proteins with short consensus repeats (SCRs) were identified in this region - complement regulatory secretory protein of chicken (CRES), complement regulatory protein (CREM or Cremp) and complement regulatory GPI-anchored protein (CREG). Based on the structural and functional analysis of these SRC-containing chicken proteins the authors suggested that human and chicken RCA genes evolved from a common ancestral RCA locus.
Spatial and temporal expression profiles of chicken genes involved in membrane attack complex (MAC) formation showed that a wide range of adult chicken tissues express MAC regulatory genes - CD59, vitronectin (VTN) and clusterin (CLU), with the liver being the major source of their produced transcripts. MAC regulatory chicken genes are also expressed in all the developmental stages investigated [Mikrou A and Zarkadis IK 2010]. The chicken complement regulatory proteins remain to be structurally and functionally characterized so the chicken events annotated here are mostly inferred from the human complement cascade and should be considered as a suggestive model.
Evidence (PubMed): 16034113, 20067805

Parent pathway: Complement Cascade

Steps, following the curated links (steps without a link are placed after those that make their inputs):

(1) Complement factor H binds to C3b
Equation: C3b fragment + CFH(19-1357) → CFH:C3b
Takes place in: extracellular region
Mammalian factor H (CFH or FH) can bind both fluid phase and surface-bound C3b. CFH binding to extracellular C3b has the effect of sequestering C3b, preventing further activation of the complement cascade. CFH can also act as a cofactor for factor I, leading to the cleavage and inactivation of bound C3b.
The chicken events of CFH activity have not been verified experimentally but are inferred from the orthologous human events. Predicted chicken complement factor H shows 38% amino acid sequence identity with human CFH.
Where:
  C3b fragment = complex of Complement C3b fragment alpha chain, Complement C3 beta chain
  CFH:C3b = complex of C3b fragment, CFH(19-1357)
Evidence (PubMed): 10779780
Follows, from another pathway: Cleavage of C3 by fluid-phase C3i:factor B (in Complement Cascade)
Leads to: step 2

(2) Complement factor I inactivates C3b
Equation: CFH:C3b → CFH(19-1357) + inactivated C3b + C3f(1293-1309)
Takes place in: extracellular region
Catalysed by: CFI, serine-type endopeptidase activity (EC 3.4.21.-)
Complement factor I (CFI) is a serine protease that inhibits the complement pathway by degrading extracellular C3b into inactive fragments iC3b and C3f. Factor H acts as cofactor of factor I proteolytic activity on C3b [Ross JD et al 1982; Masaki T et al 1992; Fukui A et al 2002; Nilsson SC et al 2010].
Predicted chicken CFI shows 51% amino acid sequence identity with its human counterpart. The chicken events of complement factor I activity have not been verified experimentally but are inferred from properties of the orthologous human proteins.
Where:
  inactivated C3b = complex of Complement C3 beta chain, Complement iC3b alpha chain fragment 1, Complement iC3b alpha chain fragment 2
Evidence (PubMed): 1386357, 20044478, 6214588, 12417021
Leads to: step 7

(3) Factor H displaces Bb in Cb:Bb complex
Equation: C3b:Bb [plasma membrane] + CFH(19-1357) [extracellular region] → factor Bb (Unknown) [extracellular region] + CFH:C3b [plasma membrane]
Factor H accelerates the decay of existing C3/5 convertases by displacing Bb. The events of factor H activity in chicken have not been verified experimentally but are inferred from properties of the orthologous human proteins.
Where:
  C3b:Bb = complex of factor Bb (Unknown), cell surface bound C3b
  cell surface bound C3b = complex of C3b fragment, Cell-surface carbohydrates
Evidence (PubMed): 10779780
Follows, from another pathway: Complement factor B binds to surface-bound C3b fragment (in Formation of membrane-bound convertase C3)
Leads to: step 5

(4) Complement factor H binds to surface-bound C3b
Equation: cell surface bound C3b [plasma membrane] + CFH(19-1357) [extracellular region] → CFH:C3b [plasma membrane]
Mammalian factor H (CFH or FH) can bind both fluid phase and surface-bound C3b. CFH binding to membrane-bound C3b prevents the formation of C3 convertase on the bystander cell by blocking the binding of factor B to C3b. CFH can also act as a cofactor for serine protease factor I, leading to cleavage and inactivation of bound C3b.
The events of CFH activity have not been verified experimentally in chicken but are inferred from the orthologous human events. Predicted chicken complement factor H shows 38% amino acid sequence identity with human CFH.
Evidence (PubMed): 10779780
Follows, from another pathway: Cleavage of C3 by surface-bound C3 convertases (in Complement Cascade)
Leads to: step 5

(5) Complement factor I inactivates surface-bound C3b
Equation: CFH:C3b [plasma membrane] → CFH(19-1357) [extracellular region] + inactivated C3b [extracellular region] + C3f(1293-1309) [extracellular region]
Catalysed by: CFI [extracellular region], serine-type endopeptidase activity (EC 3.4.21.-)
Complement factor I (CFI) is a serine protease that inhibits all complement pathways by degrading surface-bound C3b and C4b into inactive fragments. Factor I binds to CFH:C3b complex and cleaves C3b, producing iC3b which remains bound to the membrane. iC3b is proteolytically inactive and cannot contribute to the complement cascade process, though it does contribute to opsonization [Ross JD et al 1982; Masaki T et al 1992; Fukui A et al 2002; Nilsson SC et al 2010].
Predicted chicken CFI shows 51% amino acid sequence identity with its human counterpart. The chicken events of complement factor I activity have not been verified experimentally but are inferred from the orthologous human events.
Evidence (PubMed): 1386357, 20044478, 6214588, 12417021

(6) Factor H binds to host cell surface
Equation: CFH(19-1357) [extracellular region] + Cell-surface carbohydrates [plasma membrane] → CHF [plasma membrane]
In mammals, extracellular factor H binds negatively-charged carbohydrates on the cell surface. The equivalent events in chicken have not been verified experimentally but are inferred from the orthologous human events. Predicted chicken complement factor H (CFH) shows 38% amino acid sequence identity with human CFH.
Where:
  CHF = complex of CFH(19-1357), Cell-surface carbohydrates
Evidence (PubMed): 18684951, 10779780

(7) iC3b proteolysis
Equation: surface-bound iC3b [plasma membrane] → C3c [extracellular region] + C3dg [plasma membrane]
Catalysed by: CFI [extracellular region], serine-type endopeptidase activity (EC 3.4.21.-)
In mammals, inactivated C3b (iC3b) undergoes proteolytic cleavage mediated by factor I. This cleavage occurs only if CR1serves as a cofactor. C3d is a fragment of a cleaved C3b which is generated in the course of complement activation. The gene fragment encoding C3d (chC3d) from Roman chicken was cloned and characterized. However the chicken events of C3b cleavage have not been verified experimentally in chicken and are therefore inferred from properties of the orthologous human proteins.
Where:
  surface-bound iC3b = complex of inactivated C3b, Cell-surface carbohydrates
  C3c = complex of Complement C3c alpha chain fragment 2, Complement C3c alpha chain fragment 1, Complement C3 beta chain
  C3dg = complex of C3dg fragment, Cell-surface carbohydrates
Evidence (PubMed): 18798021, 21788512

(8) Vitronectin binds to C5b-C7 complex
Equation: C5b:C6:C7 + VTN → VTN:C5b:C6:C7
Takes place in: extracellular region
Human vitronectin interacts with C5b:C6:C7 complex preventing it from binding the cell membrane.
Vitronectin transcripts were detected in the brain, liver and spleen of adult chickens. The polypeptide sequence of chicken vitronectin exhibits 57% identity with its human orthologue. Chicken events involving vitronectin have not been verified experimentally but are inferred from properties of the orthologous human proteins.
Where:
  C5b:C6:C7 = complex of complement C5b:complement C6, C7(1-834)
  complement C5b:complement C6 = complex of C6(22-935), complement C5b fragment
  complement C5b fragment = complex of complement C5 beta chain, C5b fragment alpha chain
  VTN:C5b:C6:C7 = complex of C5b:C6:C7, VTN
Evidence (PubMed): 20067805, 2466593
Follows, from another pathway: Formation of C5b:C6:C7 (in Formation of membrane attack complex (MAC))
Leads to: step 9

(9) Vitronectin prevents C9 polymerization
Equation: complement C8 + VTN:C5b:C6:C7 + C9 → VTN:C5b-C9
Takes place in: extracellular region
Vitronectin blocks MAC complex formation by inhibiting C9 polymerization.
Vitronectin transcripts were detected in the brain, liver and spleen of adult chickens. The polypeptide sequence of chicken vitronectin exhibits 57% identity with human ortholog. Chicken events involving vitronectin have not been verified experimentally but are inferred from properties of the orthologous human proteins.
Where:
  complement C8 = complex of C8B(1-614), C8G(22-293), C8A(28-633)
  VTN:C5b-C9 = complex of complement C8, VTN:C5b:C6:C7, C9
Evidence (PubMed): 20067805

(10) CREG(CR1L) binds to surface-bound C3 convertases
Equation: surface-bound C3 convertases + 2 CREG → CREG:C3 convertases
Takes place in: plasma membrane
Gene encoding complement regulatory GPI-anchored protein (CREG/CR1L) consists of seven short consensus repeats (SCRs) with relatively high similarity to long homology repeats (LHR) of human CR1 and murine CRY. CREG was shown to protect host cells from chicken complement [Oshiumi H et al 2005].
Where:
  surface-bound C3 convertases = any of C4b:factor Bb, C3b:Bb
  C4b:factor Bb = complex of cell surface bound C4b, factor Bb (Unknown)
  cell surface bound C4b = complex of C4b, Cell-surface carbohydrates
  C4b = any of C4-1 derived C4b, C4-2 derived C4b
  CREG:C3 convertases = any of CREG:C3b:Bb, CREG:C4b:factor Bb
  CREG:C3b:Bb = complex of C3b:Bb, CREG
  CREG:C4b:factor Bb = complex of C4b:factor Bb, CREG
Evidence (PubMed): 16034113, 11123320
Follows, from another pathway: Cleavage of factor B to form classical C3 convertase (in Creation of classical C3 convertase); Cleavage of surface-bound factor B (in Formation of membrane-bound convertase C3)
Leads to: step 11

(11) CREG (CR1L) causes dissociation of C3 convertases
Equation: CREG:C3 convertases [plasma membrane] → CREG:C3b [plasma membrane] + CREG:C4b [plasma membrane] + 2 factor Bb (Unknown) [extracellular region]
CREG has the ability to protect host cells from chicken complement activity [Oshiumi H et al 2005]. CREG is believed to correspond to one long homologous repeat (LHR) of huCR1.
Human CR1 is a potent inhibitor of both the classical and the alternative pathways of complement activation by exhibiting decay-accelerating activity for both C3 and C5 convertases, as well as cofactor activity for factor I-mediated cleavage of C3b and C4b.
Where:
  CREG:C3b = complex of CREG, cell surface bound C3b
  CREG:C4b = complex of cell surface bound C4b, CREG
Evidence (PubMed): 16034113, 11123320

(12) CREM (CREMP) binds to surface-bound C3b or C4b
Equation: CREMP + C3b/C4b → CREM:C3b/C4b
Takes place in: plasma membrane
CREM, a complement regulatory protein in chicken, consists of 5 short consensus repeats (SCRs).This is a non-mammalian membrane-anchored C regulatory protein similar to MCP and DAF. CREM protected host cells from chicken complement-mediated cytolysis (Oshiumi H et al. 2005).
Where:
  C3b/C4b = any of cell surface bound C3b, cell surface bound C4b
  CREM:C3b/C4b = complex of CREMP, C3b/C4b
Evidence (PubMed): 16034113, 11123320
Follows, from another pathway: Cleavage of factor B to form classical C3 convertase (in Creation of classical C3 convertase); Cleavage of surface-bound factor B (in Formation of membrane-bound convertase C3)

(13) CD59 binds C5b:C6:C7:C8
Equation: CD59 [plasma membrane] + C5b:C6:C7:C8 [plasma membrane] + C9 [extracellular region] → CD59:C5b:C6:C7:C8:C9 [plasma membrane]
Mammalian CD59, the major inhibitor of the complement membrane attack complex (MAC), is an 18-20 kDa glycoprotein, linked to the membrane via a glycosylphosphatidylinositol (GPI)-anchor. It interacts with complement components C8 and C9 during assembly of the membrane attack complex (MAC) and inhibits C9 polymerization, thus preventing the formation of MAC (Lehto T and Meri S. 1993; Rollins SA et al. 1991).
RT-PCR analysis revealed that chicken CD59 mRNA is expressed in brain, heart, lung, spleen, liver, stomach and kidney. It is fully expressed in the following developmental stages: whole embryo 4- and 6-day old, embryo liver of 12- and 17-day old and neonate 2- and 5-day old (Mikrou A and Zarkadis IK 2010).
The module represents hypothetical chicken CD59, which may not have an identifier assigned in any of genome databases. The binding of chicken CD59 to MAC has not been verified experimentally but is inferred from properties of the human proteins.
Where:
  C5b:C6:C7:C8 = complex of complement C8, C5b:C6:C7
  CD59:C5b:C6:C7:C8:C9 = complex of CD59, C5b:C6:C7:C8, C9
Evidence (PubMed): 7691959, 1706395, 20067805, 17505110
Follows, from another pathway: C8 binds to C5b:C6:C7 complement complex (in Formation of membrane attack complex (MAC))

(14) Hydrolysis of C4b
Equation: H2O + C4b → hydrolyzed C4b
Takes place in: extracellular region
C4b binding to the target surface is regulated by a hydrolysis reaction that irreversibly inactivates C4b. This event is inferred from the annotated human reaction.
Where:
  hydrolyzed C4b = any of hydrolyzed C4-1 derived C4b, hydrolyzed C4-2 derived C4b
  hydrolyzed C4-1 derived C4b: with deamidated L-glutamine
  hydrolyzed C4-2 derived C4b: with deamidated L-glutamine
Evidence (PubMed): 8495193
Follows, from another pathway: Proteolytic cleavage of complement factor C4 (in Creation of classical C3 convertase)

Genes (15): C3, C4, C4-2, C5, C6, C7, C8A, C8B, C8G, CFH, CFI, CREG, Cremp, Unknown, VTN